Possible Homo sapiens genes, matched automatically to the figure's text: NONO, CD47, NOX1

Caption: Gasotransmitters as messengers in vascular heterocellular signaling pathways. Endogenous H2S, CO, and NO are all produced enzymatically in the vascular wall. H2S and CO modulate the function of various ion channels and regulate ROS availability, whereas eNOS participates in a vasodilatory signaling cascade, regulates platelet aggregation, and facilitates the post-translational modification of a wide variety of proteins. Not only a byproduct of uncoupled eNOS, O2•− is also produced by NOX enzymes in macrophages as part of the signaling pathway by which actin remodeling initiates macropinocytosis. eNOS, endothelial nitric oxide synthase; ROS, reactive oxygen species.
Paper: The Evolving Role of Diverse Gaseous Transmitters Mediating Heterocellular Communication Within the Vasculature. Alexander S. Keller, et al. Antioxid Redox Signal. 2017 Jun 1;26(16):881-885. PMC5455213, F1
Pathway figure: Evolving Role of Diverse Gaseous Transmitters Mediating Heterocellular Communication Within the Vasculature
